The Proteobacterial Outer Membrane Porin, NilB (NilB) Family (TC 1.B.92)
============================================================

Transporter Classification Database family. Class 1: Channels/Pores; subclass 1.B: β-Barrel Porins. Superfamily: Outer Membrane Pore-forming Protein I (OMPP-I) Superfamily. 12 transport systems.

1.B.92.1.1  NilB; 14 β-TMS outer membrane porin of 466 aas (Bhasin et al., 2012).
Example: NilB of Xenorhabdus nematophila (Q8RLV4) [Gram-negative bacteria]
Protein: Q8RLV4 - NilB - Xenorhabdus nematophilus - 1 TMS
PMIDs: 12207701
Pfam: PF04575

1.B.92.1.2  OmpU
Example: OmpU of Neisseria meningitidis (Q5F674) [Gram-negative bacteria]
Protein: Q5F674 - Putative outer membrane protein OmpU - Neisseria gonorrhoeae (strain ATCC 700825 / FA 1090)
Pfam: PF04575

1.B.92.1.3  Outer membrane protein, OMP
Example: OMP of Mannheimia haemolytica (E2PBK0) [Gram-negative bacteria]
Protein: E2PBK0 - Putative outer membrane protein - Mannheimia haemolytica serotype A2 str. BOVINE
Pfam: PF04575

1.B.92.1.4  Outer membrane protein, OMP
Example: OMP of Taylorella equigenitalia (E8UCW3) [Gram-negative bacteria]
Protein: E8UCW3 - Outer membrane protein - Taylorella equigenitalis (strain MCE9)
PMIDs: 21278298
Pfam: PF04575

1.B.92.1.5  Putative porin of 415 aas
Example: Putative porin of Bibersteinia trehalosi [Proteobacteria]
Protein: M4RBP1 - Uncharacterized protein - Bibersteinia trehalosi USDA-ARS-USMARC-192

1.B.92.1.6  Uncharacterized DUF560 domain-containing protein of442 aas.
Example: UP of Aestuariibacter salexigens
Protein: WP_026375221.1 - DUF560 domain-containing protein - Aestuariibacter salexigens - 1 TMS

1.B.92.1.7  Uncharacterized protein of 456 aas and 1 N-terminal TMS.
Example: UP of Arsenophonus nasoniae
Protein: CBA75730.1 - conserved hypothetical protein - Arsenophonus nasoniae - 1 TMS

1.B.92.1.8  Uncharacterized DUF560 domain-containing protein of 436 aas and 1 N-terminal TMS.
Example: Bacteria Proteobacteria UP of Martelella mediterranea

1.B.92.2.1  Uncharacterized DUF560 domain-containing proteinof384 aa
Example: UP of Amylibacter cionae
Protein: WP_101656401.1 - DUF560 domain-containing protein - Amylibacter cionae

1.B.92.2.2  Uncharacterized DUF560 domain-containing protein of 436 aas and 1 N-terminal TMS.
Example: UP of Martelella mediterranea
Protein: WP_132308094.1 - DUF560 domain-containing protein - Martelella mediterranea - 2 TMS

1.B.92.2.3  Putative porin of 471 aas and 1 N-terminal TMS.
Example: Porin of Candidatus Synechococcus spongiarum 142
Protein: KKZ11638.1 - MAG: hypothetical protein TH68_08410 - Candidatus Synechococcus spongiarum 142 - 1 TMS

1.B.92.2.4  Surface lipoprotein assembly modifier of 444 aas with 1 N-terminal TMS and possibly 2 additional TMSs.
Example: LAM of Emcibacter nanhaiensis
Protein: WP_139942076.1 - Length: - Emcibacter nanhaiensis